Pathway figure: Overview for the regulatory mechanisms upstream and downstream of ZEB1‐AS1 in cancer progression
Paper: ZEB1‐AS1: A crucial cancer‐related long non‐coding RNA . Jinglin Li, et al. Cell Prolif. 2018 Feb;51(1):e12423. PMC6528915, Figure 2
Text mining of the figure suggests these Homo sapiens genes: BAX, CDK2, ZEB1-AS1, ZEB1, CDH1, STAT3, MMP2, MMP9, MIR200C, BMI1

Caption: Overview for the regulatory mechanisms upstream and downstream of ZEB1‐AS1 in cancer progression. The hypomethylation of ZEB1‐AS1 promoter upregulates ZEB1‐AS1 expression. ZEB1‐AS1 increases ZEB1 expression by competitively binding to miR‐200s, which directly targets ZEB1. ZEB1‐AS1 also enforces ZEB1 expression by recruiting MLL1 or p300 to the promoter region of ZEB1. ZEB1‐AS1 induces the EMT by increasing ZEB1, N‐cadherin, MMP2, MMP9 and integrin‐β1 expression, and decreasing the expression of E‐cadherin. ZEB1 inhibits miR200c expression, and miR200c suppresses BMI1 expression, suggesting that ZEB1‐AS1/ZEB1/miR200c/BMI1 pathway exhibits a pivotal role in tumor development. ZEB1‐AS1 also activates IL‐11/STAT3 signalling. In addition, ZEB1‐AS1 can impact apoptosis‐related proteins (e.g., Bcl‐2 and Bax) and cell cycle regulators (e.g., Cyclin D1, CDK2 and p15) to accelerate tumor progression. ZEB1‐AS1, zinc finger E‐box binding homeobox 1 antisense 1. EMT, epithelial‐mesenchymal transition. MLL1, mixed‐lineage leukemia 1. BMI1, B cell‐specific Moloney murine leukemia virus insertion site 1. CDK2, cyclin dependent kinase 2. MMP2/9, matrix metalloproteinase 2/9. IL‐11, interleukin‐11. STAT3, signal transducer and activator of transcription 3
